A compound

[Properties]
Formula: C31H41N7O6
Exact mass: 607.3118
Mol weight: 607.70

Name of this compound: Chymostatin
KEGG compound C11308

[Cross-references]
CAS: 9076-44-2
PubChem: 13483
ChEBI: 41470
J-GLOBAL: J2.773.680G
